MNXR196765: R hydroxy acyl CoA thioesterase C40

Reaction: (R)-3-hydroxybutanoate (MNXM1104965) + H(+) (MNXM1) + CoA (MNXM727276) = (3R)-3-hydroxybutanoyl-CoA (MNXM1364140) + H2O (WATER)
Mass and charge balanced.
Compounds:
- (R)-3-hydroxybutanoate (MNXM1104965; chebi:10983), C4H7O3, charge -1, SMILES C[C@@H](O)CC(=O)[O-]
- H(+) (MNXM1; mnx:PROTON), H, charge 1, SMILES [H+]
- CoA (MNXM727276; chebi:57287), C21H32N7O16P3S, charge -4, SMILES CC(C)(COP(=O)([O-])OP(=O)([O-])OC[C@H]1O[C@@H](N2C=NC3=C2N=CN=C3N)[C@H](O)[C@@H]1OP(=O)([O-])[O-])[C@@H](O)C(=O)NCCC(=O)NCCS
- (3R)-3-hydroxybutanoyl-CoA (MNXM1364140; chebi:57315), C25H38N7O18P3S, charge -4, SMILES C[C@@H](O)CC(=O)SCCNC(=O)CCNC(=O)[C@H](O)C(C)(C)COP(=O)([O-])OP(=O)([O-])OC[C@H]1O[C@@H](N2C=NC3=C2N=CN=C3N)[C@H](O)[C@@H]1OP(=O)([O-])[O-]
- H2O (WATER; mnx:WATER), H2O, charge 0, SMILES [H]O[H]
EC numbers: 3.1.2

The same reaction in each source database:
- BiGG HBRCH (R hydroxy acyl CoA thioesterase C40): Coenzyme A + H+ + (R)-3-Hydroxybutanoate = H2O H2O + (R)-3-Hydroxybutyryl-CoA
- MetaCyc RXN-14255: (3R)-3-hydroxybutanoyl-CoA + H2O => (R)-3-hydroxybutanoate + coenzyme A + H+
- Rhea 65204: (3R)-3-hydroxybutanoyl-CoA + H2O = (R)-3-hydroxybutanoate + CoA + H(+)
